DLEU1: innate immunity interactions
Curated in InnateDB. Organism: Homo sapiens.

DLEU1 interacts with HNF1A (physical association; DLEU1 dna). chromatin immunoprecipitation assays, hepatocyte, liver, PMID 14988562